Prostaglandin B1 (cpd00707) in ModelSEED biochemistry

formula C20H31O4, charge -1, mass 335.0; SMILES CCCCC[C@H](O)/C=C/C1=C(CCCCCCC(=O)[O-])C(=O)CC1; InChIKey YBHMPNRDOVPQIN-VSOYFRJCSA-M

Synonyms: (13E,15S)-15-hydroxy-9-oxoprosta-8(12),13-dien-1-oate; PGB1

KEGG C00959; MetaCyc CPD-22743; ChEBI 133393

Formed in:
- Prostaglandin C1 => Prostaglandin B1 (rxn52982)
Consumed in:
- NAD + Prostaglandin B1 <=> NADH + H+ + 15-oxo-prostaglandin A1 (rxn60607)